SNORA70F (Homo sapiens): relations recorded in Comparative Toxicogenomics Database

SNORA70F is affected by sunitinib [PMID 31533062]; versicolorin A [PMID 32106047].